Alternative promoter usage
Organism: Homo sapiens
Source: UniProt keyword, keyword

Members (102):
1. ACACA, ACE, ADAMTS14, ADAR, ADARB1, AMN, ANK1, ANKRD28, APC, ATRAID, BDNF, BSG, BTK, CALCR, CFAP91, CHODL, COL18A1, CREM, CSH2, CYB5R3, CYP27C1, CYP4F3, DBI, DENND2B, DLC1, DMD, DNMT3A, DST, DUSP7, DYSF, ESR1, FABP6, FER, FNDC3A, FNDC5, GGT1, GZMA, HNF4A, IL16, IL4I1, KANK1, KIAA1549, LEF1, LILRB2, LIMA1, LTF, MARK2, MCM3AP, MECOM, MSRA
2. MYLK, MYO10, NAA60, NR1H4, NRXN1, NRXN2, NRXN3, PDGFB, PGR, PIN4, PKP3, PPARGC1A, PPP1R12B, PRDM16, PRKCZ, PTK2, PTPRE, RAPGEF4, RASSF1, RDM1, RORA, RORB, RORC, SAMD11, SCP2, SEM1, SGK1, SHANK3, SHC1, SLC12A6, SLC44A2, SLCO2B1, SMTN, SPAST, SPEG, SYNPO2, TARBP2, TCF7, TET1, TJP2, TLCD3B, TMLHE, TOR1AIP1, TP53, TP63, TP73, TPI1, TRIOBP, UTRN, VAV3
3. VEGFA, WNK1